Cofactor Metabolism in Mycobacterium tuberculosis H37Rv
Subsystem of iNJ661, a genome-scale metabolic model of Mycobacterium tuberculosis H37Rv. It holds 57 reactions and 43 genes.

- O2 + Pyridoxine <=> Hydrogen peroxide + Pyridoxal in the cytosol. Pyridoxine oxidase (EC 1.1.3.12, 1.4.3.5), encoded by pdxH [Rv2607].
- 2 H2O + Ammonium + 0.5 O2 + Pyridoxal <=> 2 Hydrogen peroxide + Pyridoxamine in the cytosol. Pyridoxal oxidase (EC 1.4.3.5), encoded by pdxH [Rv2607].
- 2 H2O + Thiamine diphosphate => H+ + 2 Phosphate + Thiamin in the cytosol. Acidphosphatase (EC 3.1.3.2), encoded by Rv3113.
- H2O + Thiamin => 4-Amino-5-hydroxymethyl-2-methylpyrimidine + 4-Methyl-5-(2-hydroxyethyl)-thiazole + H+ in the cytosol. Thiaminase (EC 3.5.99.2), no gene assigned.
- 4-Amino-5-hydroxymethyl-2-methylpyrimidine + GTP => 4-Amino-2-methyl-5-phosphomethylpyrimidine + GDP + H+ in the cytosol. Hydroxymethylpyrimidine kinase (GTP), encoded by thiD [Rv0422c].
- 4-Amino-5-hydroxymethyl-2-methylpyrimidine + UTP => 4-Amino-2-methyl-5-phosphomethylpyrimidine + H+ + UDP in the cytosol. Hydroxymethylpyrimidine kinase (UTP), encoded by thiD [Rv0422c].
- 4-Amino-5-hydroxymethyl-2-methylpyrimidine + CTP => 4-Amino-2-methyl-5-phosphomethylpyrimidine + CDP + H+ in the cytosol. Hydroxymethylpyrimidine kinase (CTP), encoded by thiD [Rv0422c].
- 4-Amino-5-hydroxymethyl-2-methylpyrimidine + ATP => 4-Amino-2-methyl-5-phosphomethylpyrimidine + ADP + H+ in the cytosol. Hydroxymethylpyrimidine kinase (ATP) (EC 2.7.1.49), encoded by thiD [Rv0422c].
- 2 H+ + 2 Superoxide anion => Hydrogen peroxide + O2 in the cytosol. Superoxide dismutase (EC 1.15.1.1), encoded by katG [Rv1908c] or sodC [Rv0432] or sodA [Rv3846].
- Dihydrosirohydrochlorin + NAD+ => H+ + NADH + Sirohydrochlorin 2 in the cytosol. SHCHD3, encoded by cysG [Rv2847c].
- Fe2+ + Sirohydrochlorin 2 => 2 H+ + Siroheme in the cytosol. SHCHF2, encoded by cysG [Rv2847c].
- D-4'-Phosphopantothenate + ATP + L-Cysteine => N-((R)-4-Phosphopantothenoyl)-L-cysteine + AMP + H+ + Diphosphate in the cytosol. 4'-Phosphopantothenate:L-cysteine ligase (EC 6.3.2.5), encoded by dfp [Rv1391].
- Dihydrosirohydrochlorin + NAD+ => H+ + NADH + Sirohydrochlorin in the cytosol. Sirohydrochlorin dehydrogenase (NAD) (EC 1.3.1.76), encoded by cysG [Rv2847c].
- D-4'-Phosphopantothenate + CTP + L-Cysteine => N-((R)-4-Phosphopantothenoyl)-L-cysteine + CDP + H+ + Phosphate in the cytosol. Phosphopantothenate-cysteine ligase (EC 6.3.2.5), encoded by dfp [Rv1391].
- Isochorismate + Succinic semialdehyde => 2-Succinyl-6-hydroxy-2,4-cyclohexadiene-1-carboxylate + Pyruvate in the cytosol. SHCHCS, encoded by menD [Rv0555].
- H+ + N-Pantothenoylcysteine => CO2 + Pantetheine in the cytosol. PNCDC (EC 4.1.1.30), encoded by coaA [Rv1092c].
- 5-Amino-6-(5'-phosphoribitylamino)uracil + H2O => 4-(1-D-Ribitylamino)-5-aminouracil + Phosphate in the cytosol. Pyrimidine phosphatase (EC 3.1.3.104, 3.1.3.-), no gene assigned.
- S-Adenosyl-L-methionine + Dihydrosirohydrochlorin => S-Adenosyl-L-homocysteine + H+ + Precorrin 3 A in the cytosol. Precorrin-2 C20-methyltransferase (EC 2.1.1.130), encoded by cobIJ [Rv2066].
- H+ + 0.5 O2 + Precorrin 3 A => Precorrin 3B in the cytosol. Precorrin 3A + Oxygen <=> Precorrin 3B, encoded by cobG [Rv2064].
- S-Adenosyl-L-methionine + Precorrin 3B => S-Adenosyl-L-homocysteine + 3 H+ + Precorrin 4 in the cytosol. Precorrin-3B C17-methyltransferase (EC 2.1.1.131), encoded by cobIJ [Rv2066].
- S-Adenosyl-L-methionine + Precorrin 4 => S-Adenosyl-L-homocysteine + H+ + Precorrin 5 in the cytosol. Precorrin-4 C11-methyltransferase (EC 2.1.1.133), encoded by cobM [Rv2071c].
- S-Adenosyl-L-methionine + H2O + Precorrin 5 => Acetate + S-Adenosyl-L-homocysteine + H+ + Precorrin 6A in the cytosol. Precorrin 5 <=> Precorrin 6X (EC 2.1.1.152), no gene assigned.
- H+ + NADPH + Precorrin 6A => NADP+ + Precorrin 6B in the cytosol. Precorrin-6A reductase (EC 1.3.1.54), encoded by cobK [Rv2070c].
- 2 S-Adenosyl-L-methionine + Precorrin 6B => 2 S-Adenosyl-L-homocysteine + CO2 + 2 H+ + Precorrin 8 in the cytosol. Precorrin-6Y C5,15-methyltransferase (decarboxylating) (EC 2.1.1.132), encoded by cobL [Rv2072c].
- H+ + Precorrin 8 => Hydrogenobyrinate in the cytosol. Precorrin-8X methylmutase (EC 5.4.99.61), encoded by cobH [Rv2065].
- 2 ATP + 2 L-Glutamine + H2O + Hydrogenobyrinate => 2 ADP + 2 L-Glutamate + H+ + Hydrogenobyrinate a,c diamide + Diphosphate in the cytosol. Hydrogenobyrinate  <=> Hydrogenobyrinate a,c diamide, encoded by cobB [Rv2848c].
- ATP + H2O + Magnesium + Protoporphyrin <=> ADP + 3 H+ + Magnesium protoporphyrin + Phosphate in the cytosol. Mg-protoporphyrin IX magnesium-lyase (EC 6.6.1.1), encoded by Rv0958.
- N1-(5-Phospho-alpha-D-ribosyl)-5,6-dimethylbenzimidazole + H2O => Phosphate + N1-(alpha-D-ribosyl)-5,6-dimethylbenzimidazole in the cytosol. Alpha-ribazole 5-phosphate phosphatase (EC 3.1.3.73), encoded by Rv3113.
- Farnesyl diphosphate + 8 Isopentenyl diphosphate => 8 Diphosphate + Undecaprenyl diphosphate in the cytosol. Undecaprenyl diphosphate synthase (EC 2.5.1.31), no gene assigned.
- H2O + Undecaprenyl diphosphate => H+ + Phosphate + Undecaprenyl phosphate in the cytosol. Undecaprenyl-diphosphatase, encoded by Rv2136c.
- L-Glutamyl-tRNA(Glu) + H+ + NADPH => L-Glutamate 1-semialdehyde + NADP+ + TRNA (Glu) in the cytosol. Glutamyl-tRNA reductase (EC 1.2.1.70), encoded by hemA [Rv0509].
- Dihydroxyacetone phosphate + H+ + NADH <=> Glycerol 3-phosphate + NAD+ in the cytosol. Glycerol 3 phosphate dehydrogenase  NAD (EC 1.1.1.8, 1.1.1.94), encoded by glpD2 [Rv3302c] or gpdA1 [Rv0564c] or gpdA2 [Rv2982c] or glpD1 [Rv2249c].
- 5-Formyltetrahydrofolate + ATP => ADP + 5,10-Methenyltetrahydrofolate + Phosphate in the cytosol. 5 formethyltetrahydrofolate cyclo ligase (EC 6.3.3.2), no gene assigned.
- 5,10-Methylenetetrahydrofolate + NAD+ <=> 5,10-Methenyltetrahydrofolate + NADH in the cytosol. Methylenetetrahydrofolate dehydrogenase  NAD (EC 1.5.1.15), encoded by folD [Rv3356c].
- 5-Formyltetrahydrofolate + H+ <=> H2O + 5,10-Methenyltetrahydrofolate in the cytosol. Aminomethyltransferase (EC 2.1.2.10), encoded by gcvT [Rv2211c].
- Farnesyl diphosphate + 5 Isopentenyl diphosphate => All-trans-Octaprenyl diphosphate + 5 Diphosphate in the cytosol. Octaprenyl pyrophosphate synthase (EC 2.5.1.90), no gene assigned.
- 2 H+ [cytosol] + Menaquinol 8 [cytosol] + Nitrate [cytosol] => H2O [cytosol] + 2 H+ [extracellular space] + Menaquinone 8 [cytosol] + Nitrite [cytosol]. Nitrate reductase (Menaquinol-8), encoded by narH [Rv1162] and narG [Rv1161] and narI [Rv1164] and narJ [Rv1163].
- 4 H+ + 3 NADPH + Nitrite => H2O + 3 NADP+ + Ammonium hydroxide in the cytosol. Nitrite reductase (NADPH) (EC 1.7.1.4), encoded by nirB [Rv0252] and nirD [Rv0253] and sirA [Rv2391].
- 4 H+ + 3 NADH + Nitrite => H2O + 3 NAD+ + Ammonium hydroxide in the cytosol. Nitrite reductase (NADH), encoded by nirB [Rv0252] and nirD [Rv0253] and sirA [Rv2391].
- 5 H+ + 3 NADH + Nitrite => 2 H2O + 3 NAD+ + Ammonium in the cytosol. Nitrite Reductase (NADH) (EC 1.7.1.4, 1.7.1.15), encoded by nirB [Rv0252] and nirD [Rv0253] and sirA [Rv2391].
- 2 H+ [cytosol] + Nitrate [cytosol] + Ubiquinol-8 [cytosol] => H2O [cytosol] + 2 H+ [extracellular space] + Nitrite [cytosol] + Ubiquinone-8 [cytosol]. Nitrate reductase (Ubiquinol-8), encoded by narH [Rv1162] and narG [Rv1161] and narI [Rv1164] and narJ [Rv1163].
- GTP + 3 H2O => 2,5-Diamino-6-(ribosylamino)-4-(3H)-pyrimidinone 5'-phosphate + Formate + 2 H+ + Diphosphate in the cytosol. GTP cyclohydrolase II (25drapp) (EC 3.5.4.25), no gene assigned.
- ATP + Formate + 5,6,7,8-Tetrahydrofolate <=> 10-Formyltetrahydrofolate + ADP + Phosphate in the cytosol. Formate-tetrahydrofolate ligase (EC 6.3.4.3), no gene assigned.
- 10-Formyltetrahydrofolate + L-Methionyl-tRNA (Met) => N-Formylmethionyl-tRNA + H+ + 5,6,7,8-Tetrahydrofolate in the cytosol. Methionyl-tRNA formyltransferase (EC 2.1.2.9), encoded by fmt [Rv1406].
- D-Erythrose 4-phosphate + H2O + NAD+ <=> 4-Phospho-D-erythronate + 2 H+ + NADH in the cytosol. Erythrose 4-phosphate dehydrogenase (EC 1.2.1.72), no gene assigned.
- 4-Phospho-D-erythronate + NAD+ <=> H+ + NADH + 2-Oxo-3-hydroxy-4-phosphobutanoate in the cytosol. Erythronate 4-phosphate (4per) dehydrogenase (EC 1.1.1.290), no gene assigned.
- 1-hydroxy-2-methyl-2-(E)-butenyl 4-diphosphate + H+ + NADH => Dimethylallyl diphosphate + H2O + NAD+ in the cytosol. 1-hydroxy-2-methyl-2-(E)-butenyl 4-diphosphate reductase (dmpp) (EC 1.17.1.2), no gene assigned.
- Dimethylallyl diphosphate + Isopentenyl diphosphate => Geranyl diphosphate + Diphosphate in the cytosol. Dimethylallyltranstransferase (EC 2.5.1.1), encoded by idsA1 [Rv3398c].
- 2 Cob(II)yrinate a,c diamide + NADH => 2 Cob(I)yrinate a,c diamide + H+ + NAD+ in the cytosol. Cob(II)yrinic acid a,c-diamide reductase, encoded by Rv0306.
- ATP + Cob(I)yrinate a,c diamide + H+ => Adenosyl cobyrinate diamide + Inorganic triphosphate in the cytosol. Cob(I)yrinic acid a,c-diamide adenosyltransferase (EC 2.5.1.17), encoded by cobO [Rv2849c].
- D-Ribulose 5-phosphate => 3,4-dihydroxy-2-butanone 4-phosphate + Formate + H+ in the cytosol. 3,4-Dihydroxy-2-butanone-4-phosphate synthase (EC 4.1.99.12), no gene assigned.
- Folate + NADPH => 7,8-Dihydrofolate + NADP+ in the cytosol. Folate reductase (EC 1.5.1.3), encoded by dfrA [Rv2763c].
- Adenosyl cobinamide phosphate + GTP + H+ => Adenosine-GDP-cobinamide + Diphosphate in the cytosol. Adenosyl cobinamide phosphate guanyltransferase (EC 2.7.7.62), encoded by cobU [Rv0254c].
- Adenosyl-cobyric acid + 1-Aminopropan-2-ol + ATP => Adenosyl cobinamide + ADP + H+ + Phosphate in the cytosol. Adenosylcobinamide-phosphate synthase (EC 6.3.1.10), encoded by cobD [Rv2236c].
- H2O + O-Phospho-4-hydroxy-L-threonine => 4-Hydroxy-L-threonine + Phosphate in the cytosol. 4-Hydroxy-L-threonine synthase (EC 4.2.3.1), encoded by thrC [Rv1295].
- L-Alanine + ATP + TRNA(Ala) => L-Alanyl-tRNA(Ala) + AMP + Diphosphate in the cytosol. Alanyl-tRNA synthetase (EC 6.1.1.7), encoded by gltS [Rv2992c].
- 5-amino-1-(5-phospho-D-ribosyl)imidazole + 2 H+ => 4-Amino-5-hydroxymethyl-2-methylpyrimidine + Glycolaldehyde + Phosphate in the cytosol. 4 amino 5 hydroxymethyl 2 methylpyrimidine synthetase, encoded by thiC [Rv0423c].